Caption: Diagnostic pathway for the diagnostics of pediatric neural autoantibody-associated psychiatric symptoms. Figure illustrates a simplified diagnostic pathway. Consider in particular subacute (aPS) or subchronic (cPS) psychiatric syndrome with the following suspected diagnosis subgroups [* = schizophrenia spectrum disorders, obsessive–compulsive disorder, autism spectrum disorders, attention deficit hyperactivity disorder, Gilles de la Tourette’s syndrome/tic disorder, catatonia] and one symptom from the following symptom cluster [# = psychosis, obsessive–compulsive, autistic or impulsive behavior, catatonia and sleep dysfunction]. Differential diagnoses encompassing other disease entities involving the immune system must be thoroughly considered (Fig. ). If prior diagnostics have already been done in cPS (cPS*), serum neural autoantibodies (sAb) or ≥ 2 clinical features (Table ) justify additional diagnostics (EEG, MRI/FDG-PET or CSF). Ab neural autoantibodies, a/c APS subacute or subchronic autoimmune psychiatric syndrome, a/c PS subacute or subchronic psychiatric syndrome, CSF cerebrospinal fluid, EEG electroencephalography, NP neuropsychological testing, FDG-PET fluorodesoxyglucose positron emissions tomography, MRI magnetic resonance imaging, sAb serum neural autoantibodies. *Means cPS with prior diagnostics (EEG, MRI, CSF). cPS* + sAb/cf cPS with prior diagnostics and presence of serum neural autoantibodies or clinical features. MRI + MRI suggestive of encephalitis, CSF + pleocytosis in CSF, EEG + focal or generalized epileptic potentials or slowing, cf# =≥ 2 clinical features
Paper: Autoantibody-associated psychiatric syndromes in children: link to adult psychiatry. Niels Hansen, et al. J Neural Transm (Vienna). 2021;128(6):735-747. PMC8205901, F2
Pathway figure: Autoantibody-associated psychiatric syndromes in children: link to adult psychiatry
